thioredoxin reductase 2 (trxB2, PA0849)

Organism: Pseudomonas aeruginosa PAO1
Location: Cytoplasmic
General function: pyrimidine nucleotide metabolic process, nucleotide metabolic process, oxidation-reduction process, removal of superoxide radicals
Specific function: oxidoreductase activity, flavin adenine dinucleotide binding, thioredoxin-disulfide reductase activity